Pathway figure: The FA pathway and SPR-5 cooperate in DNA repair and regulation of histone demethylation
Paper: Fanconi Anemia FANCM/FNCM-1 and FANCD2/FCD-2 Are Required for Maintaining Histone Methylation Levels and Interact with the Histone Demethylase LSD1/SPR-5 in Caenorhabditis elegans. Hyun-Min Kim, et al. Genetics. 2018 Jun;209(2):409-423. PMC5972417, F7
Possible Homo sapiens genes, matched automatically to the figure's text: FANCM, FAN1, FANCD2

Caption: The FA pathway and SPR-5 cooperate in DNA repair and regulation of histone demethylation. (a) C. elegans FNCM-1 is required for recruiting FCD-2 and its downstream nuclease FAN-1 in the germline. The potential helicase/translocase domain in FNCM-1 is necessary for this process. (b) SPR-5 and FNCM-1 interact with each other and their colocalization in the germline is extended under conditions leading to stalled replication forks. (c) FNCM-1 and FCD-2 are necessary for maintaining proper H3K4 dimethylation levels. (d) SPR-5-dependent S-phase checkpoint activation is required in response to the single-stranded DNA region formed in the absence of FNCM-1 in germline nuclei.
